# 15-hydroxyicosatetraenoate dehydrogenase
EC 1.1.1.232
Class: Oxidoreductases > Acting on the CH-OH group of donors > With NAD+ or NADP+ as acceptor
Systematic name: (15S)-15-hydroxy-5,8,11-cis-13-trans-icosatetraenoate:NAD(P)+ 15-oxidoreductase
Also called: 15-hydroxyeicosatetraenoate dehydrogenase

## Reaction
- (15S)-15-hydroxy-5,8,11-cis-13-trans-icosatetraenoate + NAD(P)+ = 15-oxo-5,8,11-cis-13-trans-icosatetraenoate + NAD(P)H + H+

## Reactions in KEGG
- (15S)-15-Hydroxy-5,8,11-cis-13-trans-eicosatetraenoate + NAD+ <=> 15-OxoETE + NADH + H+ (R04517)
- (15S)-15-Hydroxy-5,8,11-cis-13-trans-eicosatetraenoate + NADP+ <=> 15-OxoETE + NADPH + H+ (R04518)

## Substrates
- (15S)-15-hydroxy-5,8,11-cis-13-trans-icosatetraenoate; NAD+; NADP+

## Products
- 15-oxo-5,8,11-cis-13-trans-icosatetraenoate; NADH; NADPH; H+

## Pathways
- Arachidonic acid metabolism (map00590)
- Metabolic pathways (map01100)

## History
- EC 1.1.1.232 created 1992

## References
- Sok DE et al. 15-Hydroxyeicosatetraenoic acid dehydrogenase activity in microsomal fraction of mouse liver homogenate. Biochem Biophys Res Commun 156:524-9 (1988) PMID:3052453
